TNF-alpha/NF-kappa B signaling complex 10
Homo sapiens, CORUM

Functions: cytokine activity; canonical NF-kappaB signal transduction
Purification: tandem affinity purification
Reference: PMID 14743216

Subunits (10):
- ATG16L1 (autophagy related 16 like 1): Autophagy-related protein 16-1
- CCAR1 (cell division cycle and apoptosis regulator 1): Cell division cycle and apoptosis regulator protein 1
- CDC37 (cell division cycle 37, HSP90 cochaperone): Hsp90 co-chaperone Cdc37
- CHUK (component of inhibitor of nuclear factor kappa B kinase complex): Inhibitor of nuclear factor kappa-B kinase subunit alpha
- HSP90AA1 (heat shock protein 90 alpha family class A member 1): Heat shock protein HSP 90-alpha
- HSP90AB1 (heat shock protein 90 alpha family class B member 1): Heat shock protein HSP 90-beta
- IKBKG (inhibitor of nuclear factor kappa B kinase regulatory subunit gamma): NF-kappa-B essential modulator
- NFKBIB (NFKB inhibitor beta): NF-kappa-B inhibitor beta
- TBK1 (TANK binding kinase 1): Serine/threonine-protein kinase TBK1
- TXLNA (taxilin alpha): Alpha-taxilin
